D-Serine + Amino acid(Arg-) <=> D-Lombricine + Ornithine
KEGG reaction R02854

Equation:
D-Serine + Amino acid(Arg-) <=> D-Lombricine + Ornithine

Compounds:
  D-Serine (C00740, C3H7NO3)
  Ornithine (C01602, C5H12N2O2)
  D-Lombricine (C01726, C6H15N4O6P)
  Amino acid(Arg-) (C02385, C6H14N4O2)

Substrate-product pairs:
  D-Serine / D-Lombricine (RC00017)

Pathways:
  D-Amino acid metabolism (map00470)
  Metabolic pathways (map01100)

Comment:
  unclear reaction
